Possible Homo sapiens genes, matched automatically to the figure's text: KYNU, KMO, QPRT

Caption: The kynurenine pathway of tryptophan catabolism and markers of interferon-γ-mediated immune activation. 3HAO, 3-hydroxyanthranilate dioxygenase; IDO, indoleamine 2,3-dioxygenase; IFN-γ, interferon-γ; KAT, kynurenine transaminase; KFO, kynurenine formylase; KMO, kynurenine monooxygenase; KTR, kynurenine:tryptophan ratio; KYNU, kynureninase; NAD+, nicotinamide adenine dinucleotide; QPRT, quinolinate phosphoribosyl transferase; TDO, tryptophan 2,3-dioxygenase.
Paper: Plasma Biomarkers of Inflammation, the Kynurenine Pathway, and Risks of All-Cause, Cancer, and Cardiovascular Disease Mortality. Hui Zuo, et al. Am J Epidemiol. 2016 Feb 15;183(4):249-258. PMC4753283, F1
Pathway figure: The kynurenine pathway of tryptophan catabolism and markers of interferon-Gamma-mediated immune activation
